cis-3-hydroxytetradec-4-enoyl-acp (cpd16612) in ModelSEED biochemistry

Formed in:
- NADPH + cis-3-oxotetradec-4-enoyl-acp <=> NADP + cis-3-hydroxytetradec-4-enoyl-acp (rxn12313)
Consumed in:
- cis-3-hydroxytetradec-4-enoyl-acp <=> H2O + trans,cis-tetradec-2,4-enoyl-acp (rxn12312)